Reaction: (3R)-3-Hydroxyacyl-[acyl-carrier protein] + L-ornithine = Acyl-carrier protein + Lyso-ornithine lipid
Not balanced or not checked.
Compounds:
- (3R)-3-Hydroxyacyl-[acyl-carrier protein] (MNXM738486; keggC:C01271), C3H4O2S*2, charge 0, SMILES [*]SC(=O)C[C@@H]([*])O
- L-ornithine (MNXM741175; chebi:46911), C5H13N2O2, charge 1, SMILES [NH3+]CCC[C@H]([NH3+])C(=O)[O-]
- Acyl-carrier protein (MNXM740694; keggC:C00229), H4S*, charge 0, SMILES [H]S[*]([H])([H])[H]
- Lyso-ornithine lipid (MNXM743687; keggC:C21680), C8H15N2O4*, charge 0, SMILES [*]C(O)CC(=O)NC(CCCN)C(=O)O

The same reaction in each source database:
- KEGG: L-Ornithine + (3R)-3-Hydroxyacyl-[acyl-carrier protein] <=> Lyso-ornithine lipid + Acyl-carrier protein

Names: L-ornithine Nalpha-(3R)-3-hydroxy-acyltransferase; L-ornithine N(alpha)-acyltransferase
EC numbers: 2.3.2.30 (L-ornithine N(alpha)-acyltransferase)
Source identifiers: KEGG R11801
MetaNetX MNXR163495
